Galactose metabolism in Actinobacillus pleuropneumoniae (Haemophilus pleuropneumoniae)

Class: Carbohydrate metabolism

Member: Galactokinase, gene galK, UniProt P94169, EC 2.7.1.6
  alpha-D-galactose + ATP = alpha-D-galactose 1-phosphate + ADP + H(+) [RHEA:13553]
  Location: Cytoplasm
  Function: Catalyzes the transfer of the gamma-phosphate of ATP to D-galactose to form alpha-D-galactose-1-phosphate (Gal-1-P).
  Evidence for the pathway: by sequence model
